Mmp25 (MGI:MGI:2443938)
GO-CAM causal activity model. Organism: Mus musculus.

Annotated activities:
- Mmp25 acts causally upstream of or within hard palate development [mutant phenotype: PMID 20809987]
- Mmp25 acts causally upstream of or within proteolysis [sequence orthology: GO_REF:0000008]
- Mmp25 has peptidase activator activity [sequence orthology: GO_REF:0000008]
Other statements:
- Mmp25 (located in cell surface) [sequence orthology: GO_REF:0000008]
- Mmp25 (located in plasma membrane (part of nervous system)) [direct assay: PMID 20809987]